A KEGG ortholog group

Pathways
- Cell adhesion molecules (map04514)

This ortholog is glycosylation dependent cell adhesion molecule 1.
KEGG ortholog K06815
Symbol: GLYCAM1

Genes in model organisms
- Mus musculus (house mouse): Glycam1
- Rattus norvegicus (rat): Glycam1

References
- Groenen MA et al. Characterization of a GlyCAM1-like gene (glycosylation-dependent cell adhesion molecule 1) which is highly and specifically expressed in the lactating bovine mammary gland. Gene 158:189-95 (1995) PMID:7607540
- Sugahara T et al. Immunostimulation effects of proteose-peptone component 3 fragment on human hybridomas and peripheral blood lymphocytes. Biochim Biophys Acta 1725:233-40 (2005) PMID:15978734
